Organism: Streptococcus agalactiae serotype III (strain NEM316)

Sub-pathway: D-alanine from L-alanine
Step 1 of 1: Alanine racemase, gene alr (gbs1728), UniProt Q8E3M9, EC 5.1.1.1
  L-alanine = D-alanine [RHEA:20249]
  Cofactors: pyridoxal 5'-phosphate
  Evidence for the pathway: by sequence model

Pathway: D-alanine biosynthesis (amino-acid biosynthesis) in Streptococcus agalactiae serotype III (strain NEM316).
